AQP9 (Homo sapiens): relations recorded in Comparative Toxicogenomics Database (part 5 of 5)
Pathway Commons computed the links between genes from records about chemicals. Many just mean that two genes share a chemical or a treatment in the cited papers.

AQP9 changes the state of SPINT1 [PMID 15336539, 16968895, 19100828, 23563754, 25953102, 26598702]; SPIRE1 [PMID 11972053, 19341753, 32406909]; SPMIP4 [PMID 11972053, 19341753, 32406909]; SPOP [PMID 11972053, 19341753, 32406909]; SPOPL [PMID 11972053, 19341753, 32406909]; SPR [PMID 11972053, 15336539, 16968895, 19100828, 19341753, 23563754 and 3 more]; SPRR2G [PMID 15336539, 16968895, 19100828, 23563754, 25953102, 26598702]; SPRR3 [PMID 15336539, 16968895, 19100828, 23563754, 25953102, 26598702]; SPRYD7 [PMID 15336539, 16968895, 19100828, 23563754, 25953102, 26598702]; SPTAN1 [PMID 11972053, 19341753, 32406909]; SPTBN1 [PMID 11972053, 19341753, 32406909]; SPTLC1 [PMID 11972053, 19341753, 32406909]; SPTLC2 [PMID 11972053, 19341753, 32406909]; SQOR [PMID 11972053, 19341753, 32406909]; SQSTM1 [PMID 15336539, 16968895, 19100828, 23563754, 25953102, 30237564 and 1 more]; SRBD1 [PMID 11972053, 19341753, 32406909]; SRCAP [PMID 11972053, 19341753, 32406909]; SRCIN1 [PMID 11972053, 19341753, 32406909]; SRFBP1 [PMID 11972053, 19341753, 32406909]; SRGAP1 [PMID 11972053, 19341753, 32406909]; SRGAP2 [PMID 11972053, 19341753, 32406909]; SRGAP2B [PMID 11972053, 19341753, 32406909]; SRGAP3 [PMID 11972053, 19341753, 32406909]; SRGN [PMID 11972053, 19341753, 32406909]; SRI [PMID 11972053, 15336539, 16968895, 19100828, 19341753, 23563754 and 3 more].
AQP9 changes the state of SRP14 [PMID 11972053, 19341753, 32406909]; SRP9 [PMID 11972053, 19341753, 32406909]; SRPK1 [PMID 11972053, 19341753, 32406909]; SRSF1 [PMID 11972053, 19341753, 32406909]; SRSF3 [PMID 11972053, 19341753, 32406909]; SRSF7 [PMID 11972053, 19341753, 32406909]; SRSF9 [PMID 11972053, 19341753, 32406909]; SRXN1 [PMID 11972053, 19341753, 32406909]; SSBP1 [PMID 11972053, 19341753, 32406909]; SSH1 [PMID 11972053, 19341753, 32406909]; SSR3 [PMID 11972053, 19341753, 32406909]; SSR4 [PMID 11972053, 19341753, 32406909]; ST3GAL3 [PMID 11972053, 19341753, 32406909]; ST8SIA4 [PMID 11972053, 19341753, 32406909]; STAG2 [PMID 11972053, 19341753, 32406909]; STAM [PMID 11972053, 19341753, 32406909]; STAM-DT [PMID 11972053, 19341753, 32406909]; STAMBP [PMID 11972053, 19341753, 32406909]; STARD3NL [PMID 11972053, 19341753, 32406909]; STARD9 [PMID 11972053, 19341753, 32406909]; STAT4 [PMID 15336539, 16968895, 19100828, 23563754, 25953102, 26598702]; STAU1 [PMID 11972053, 19341753, 32406909]; STIL [PMID 11972053, 19341753, 32406909]; STIP1 [PMID 15336539, 16968895, 19100828, 23563754, 25953102, 26598702]; STK10 [PMID 11972053, 19341753, 32406909].
AQP9 changes the state of STK3 [PMID 11972053, 19341753, 32406909]; STK32B [PMID 11972053, 19341753, 32406909]; STK38L [PMID 11972053, 19341753, 32406909]; STK4-DT [PMID 11972053, 19341753, 32406909]; STMN1 [PMID 11972053, 19341753, 32406909]; STOML2 [PMID 11972053, 15336539, 16968895, 19100828, 19341753, 23563754 and 3 more]; STRN [PMID 11972053, 19341753, 32406909]; STRN3 [PMID 11972053, 19341753, 32406909]; STS [PMID 11972053, 19341753, 32406909]; STT3A [PMID 11972053, 19341753, 32406909]; STUB1 [PMID 15336539, 16968895, 19100828, 23563754, 25953102, 26598702]; STXBP1 [PMID 11972053, 19341753, 32406909]; STXBP3 [PMID 11972053, 19341753, 32406909]; STYXL1 [PMID 11972053, 19341753, 32406909]; SUB1 [PMID 11972053, 19341753, 32406909]; SUCLG1 [PMID 11972053, 19341753, 32406909]; SUCLG2 [PMID 11972053, 19341753, 32406909]; SUGT1 [PMID 11972053, 19341753, 32406909]; SUMF2 [PMID 11972053, 19341753, 32406909]; SUMO1 [PMID 9834237, 11972053, 15336539, 16968895, 19100828, 19341753 and 5 more]; SUMO2 [PMID 11972053, 15336539, 16968895, 19100828, 19341753, 20943951 and 4 more]; SUN1 [PMID 11972053, 19341753, 32406909]; SUPT16H [PMID 11972053, 19341753, 32406909]; SUPT4H1 [PMID 11972053, 19341753, 32406909]; SURF2 [PMID 11972053, 19341753, 32406909].
AQP9 changes the state of SVIL [PMID 11972053, 19341753, 32406909]; SWI5 [PMID 11972053, 19341753, 32406909]; SYAP1 [PMID 11972053, 19341753, 32406909]; SYNE1 [PMID 11972053, 19341753, 32406909]; SYNGR2 [PMID 11972053, 19341753, 32406909]; SYNJ1 [PMID 11972053, 19341753, 32406909]; SYNJ2BP [PMID 15336539, 16968895, 19100828, 23563754, 25953102, 26598702]; SYNM [PMID 11972053, 19341753, 32406909]; SYT1 [PMID 11972053, 19341753, 32406909]; SYTL4 [PMID 11972053, 19341753, 32406909]; SZT2 [PMID 11972053, 19341753, 32406909]; TACC1 [PMID 11972053, 19341753, 32406909]; TAF1A [PMID 11972053, 19341753, 32406909]; TAF1B [PMID 11972053, 19341753, 32406909]; TAF2 [PMID 11972053, 19341753, 32406909]; TAF4B [PMID 11972053, 19341753, 32406909]; TAF8 [PMID 11972053, 19341753, 32406909]; TAF9B [PMID 11972053, 19341753, 32406909]; TAGLN [PMID 15336539, 16968895, 19100828, 23563754, 25953102, 26598702]; TAGLN2 [PMID 11972053, 19341753, 32406909]; TALDO1 [PMID 11972053, 19341753, 32406909]; TANC2 [PMID 11972053, 19341753, 32406909]; TAOK1 [PMID 11972053, 19341753, 32406909]; TARDBP [PMID 11972053, 19341753, 29109149]; TASOR2 [PMID 11972053, 19341753, 32406909].
AQP9 changes the state of TASP1 [PMID 11972053, 19341753, 32406909]; TATDN1 [PMID 11972053, 19341753, 32406909]; TATDN3 [PMID 11972053, 19341753, 32406909]; TBC1D23 [PMID 11972053, 19341753, 32406909]; TBC1D5 [PMID 11972053, 19341753, 32406909]; TBC1D8B [PMID 11972053, 19341753, 32406909]; TBCA [PMID 11972053, 19341753, 32406909]; TBCB [PMID 11972053, 19341753, 32406909]; TBCE [PMID 11972053, 19341753, 32406909]; TBL1XR1 [PMID 11972053, 19341753, 32406909]; TBPL1 [PMID 11972053, 19341753, 32406909]; TCEA1 [PMID 11972053, 19341753, 32406909]; TCF12 [PMID 11972053, 19341753, 32406909]; TCF7L1 [PMID 11972053, 19341753, 32406909]; TCHP [PMID 11972053, 19341753, 32406909]; TCP11L2 [PMID 11972053, 19341753, 32406909]; TEAD1 [PMID 11972053, 19341753, 32406909]; TEAD4 [PMID 11972053, 19341753, 32406909]; TENM3 [PMID 11972053, 19341753, 32406909]; TENT5C [PMID 15336539, 16968895, 19100828, 23563754, 25953102, 26598702]; TEP1 [PMID 11972053, 19341753, 32406909]; TERF2IP [PMID 15336539, 16968895, 19100828, 23563754, 25953102, 26598702]; TERT [PMID 15336539, 15761015, 16968895, 19100828, 23563754, 25953102]; TES [PMID 15336539, 16968895, 19100828, 23563754, 25953102, 26598702]; TET2 [PMID 11972053, 19341753, 32406909].
AQP9 changes the state of TEX2 [PMID 11972053, 19341753, 32406909]; TFAP2C [PMID 11972053, 19341753, 32406909]; TGFA [PMID 11972053, 19341753]; TGFBRAP1 [PMID 11972053, 19341753, 32406909]; TGIF1 [PMID 11972053, 15336539, 16968895, 18210215, 19100828, 19341753 and 5 more]; THNSL1 [PMID 11972053, 19341753, 32406909]; THOC3 [PMID 11972053, 15336539, 16968895, 19100828, 19341753, 23563754 and 3 more]; THOC7 [PMID 11972053, 19341753, 32406909]; THOP1 [PMID 15336539, 16968895, 19100828, 23563754, 25953102, 26598702]; THUMPD2 [PMID 11972053, 19341753, 32406909]; TIA1 [PMID 11972053, 19341753, 28798983, 31585128, 32406909]; TIAL1 [PMID 11972053, 19341753, 29109149]; TIAM1 [PMID 11972053, 19341753, 32406909]; TIGAR [PMID 11972053, 15336539, 16968895, 19100828, 19341753, 23563754 and 3 more]; TIGD2 [PMID 11972053, 19341753, 32406909]; TIMELESS [PMID 11972053, 19341753, 32406909]; TIMM17A [PMID 11972053, 19341753, 24315374]; TIMM21 [PMID 11972053, 19341753, 32406909]; TIMM23 [PMID 11972053, 19341753, 24315374]; TIMMDC1 [PMID 11972053, 19341753, 32406909]; TIPIN [PMID 11972053, 19341753, 32406909]; TIPRL [PMID 11972053, 19341753, 32406909]; TJP1 [PMID 11972053, 19341753, 32406909]; TKT [PMID 11972053, 15336539, 16968895, 19100828, 19341753, 23563754 and 3 more]; TLE5 [PMID 15336539, 16968895, 19100828, 23563754, 25953102, 26598702].
AQP9 changes the state of TLK1 [PMID 11972053, 19341753, 32406909]; TMA16 [PMID 11972053, 19341753, 32406909]; TMA7 [PMID 11972053, 19341753, 32406909]; TMBIM4 [PMID 11972053, 19341753, 32406909]; TMCC3 [PMID 11972053, 19341753, 32406909]; TMED2 [PMID 11972053, 19341753, 32406909]; TMEM106C [PMID 11972053, 19341753, 32406909]; TMEM116 [PMID 11972053, 19341753, 32406909]; TMEM119 [PMID 11972053, 19341753, 32406909]; TMEM126B [PMID 11972053, 19341753, 32406909]; TMEM128 [PMID 15336539, 16968895, 19100828, 23563754, 25953102, 26598702]; TMEM130 [PMID 15336539, 16968895, 19100828, 23563754, 25953102, 26598702]; TMEM144 [PMID 11972053, 19341753, 32406909]; TMEM147 [PMID 11972053, 19341753, 32406909]; TMEM14A [PMID 11972053, 19341753, 32406909]; TMEM14C [PMID 11972053, 19341753, 32406909]; TMEM161A [PMID 11972053, 19341753, 32406909]; TMEM18 [PMID 11972053, 19341753, 32406909]; TMEM187 [PMID 11972053, 19341753, 32406909]; TMEM208 [PMID 11972053, 19341753, 32406909]; TMEM216 [PMID 11972053, 19341753, 32406909]; TMEM218 [PMID 11972053, 19341753, 32406909]; TMEM219 [PMID 11972053, 19341753, 32406909]; TMEM237 [PMID 11972053, 19341753, 32406909]; TMEM256 [PMID 11972053, 19341753, 32406909].
AQP9 changes the state of TMEM258 [PMID 11972053, 19341753, 32406909]; TMEM262 [PMID 11972053, 19341753, 32406909]; TMEM38B [PMID 11972053, 19341753, 32406909]; TMEM39B [PMID 11972053, 19341753, 32406909]; TMEM65 [PMID 11972053, 19341753, 32406909]; TMEM70 [PMID 11972053, 19341753, 32406909]; TMF1 [PMID 11972053, 19341753, 32406909]; TMSB10 [PMID 11972053, 19341753, 32406909]; TMX3 [PMID 11972053, 19341753, 32406909]; TNC [PMID 11972053, 19341753, 32406909]; TNF [PMID 15336539, 16968895, 19100828, 21078271, 23563754, 24140498 and 1 more]; TNFAIP3 [PMID 11972053, 19341753, 32406909]; TNFAIP8L1 [PMID 11972053, 19341753, 32406909]; TNFSF10 [PMID 11972053, 19341753, 32406909]; TNKS [PMID 11972053, 19341753, 32406909]; TNKS2 [PMID 11972053, 19341753, 32406909]; TNNT2 [PMID 15336539, 16968895, 19100828, 23563754, 25953102, 26598702]; TNPO1 [PMID 11972053, 19341753, 32406909]; TNPO3 [PMID 11972053, 19341753, 32406909]; TNRC18 [PMID 11972053, 19341753, 32406909]; TNRC6A [PMID 11972053, 19341753, 32406909]; TNS4 [PMID 11972053, 19341753, 32406909]; TOMM22 [PMID 11972053, 19341753, 32406909]; TOMM34 [PMID 15336539, 16968895, 19100828, 23563754, 25953102, 26598702]; TOMM5 [PMID 11972053, 19341753, 32406909].
AQP9 changes the state of TOMM6 [PMID 11972053, 19341753, 32406909]; TOMM7 [PMID 11972053, 19341753, 32406909]; TONSL [PMID 11972053, 19341753, 32406909]; TOP2A [PMID 11972053, 19341753, 32406909]; TOP2B [PMID 11972053, 19341753, 32406909]; TOR1AIP1 [PMID 11972053, 19341753, 32406909]; TOX4 [PMID 15336539, 16968895, 19100828, 23563754, 25953102, 26598702]; TP53 [PMID 11972053, 15031205, 15336539, 16968895, 19100828, 19341753 and 8 more]; TP53AIP1 [PMID 15031205, 15336539, 16968895, 19100828, 23563754, 25953102]; TP53BP2 [PMID 11972053, 19341753, 32406909]; TP73 [PMID 15031205, 15336539, 16968895, 19100828, 23563754, 25953102]; TPCN1 [PMID 11972053, 19341753, 32406909]; TPD52 [PMID 11972053, 19341753, 32406909]; TPI1 [PMID 11972053, 15336539, 16968895, 19100828, 19341753, 23563754 and 3 more]; TPK1 [PMID 11972053, 19341753, 32406909]; TPM3 [PMID 11972053, 19341753, 32406909]; TPM3P9 [PMID 15336539, 16968895, 19100828, 23563754, 25953102, 26598702]; TPM4 [PMID 11972053, 19341753, 32406909]; TPMT [PMID 15336539, 16968895, 19100828, 23563754, 25953102, 26598702]; TPO [PMID 15336539, 16968895, 19100828, 23563754, 25953102, 26598702]; TPP2 [PMID 11972053, 19341753, 32406909]; TPRKB [PMID 11972053, 19341753, 32406909]; TPT1 [PMID 11972053, 19341753, 32406909]; TPX2 [PMID 11972053, 19341753, 32406909]; TRANK1 [PMID 11972053, 19341753, 32406909].
AQP9 changes the state of TRAPPC10 [PMID 11972053, 19341753, 32406909]; TRAPPC2L [PMID 11972053, 19341753, 32406909]; TRAPPC5 [PMID 11972053, 19341753, 32406909]; TRAPPC8 [PMID 11972053, 19341753, 32406909]; TRHDE [PMID 11972053, 19341753, 32406909]; TRIM10 [PMID 15336539, 16968895, 19100828, 23563754, 25953102, 26598702]; TRIM25 [PMID 11972053, 19341753, 32406909]; TRIM27 [PMID 15336539, 16968895, 19100828, 23563754, 25953102, 26598702]; TRIM28 [PMID 11972053, 19341753, 32406909]; TRIM38 [PMID 11972053, 19341753, 32406909]; TRIM5 [PMID 11972053, 19341753, 32406909]; TRIM67 [PMID 11972053, 19341753, 32406909]; TRIM69 [PMID 11972053, 19341753, 32406909]; TRIM9 [PMID 11972053, 19341753, 32406909]; TRIO [PMID 11972053, 19341753, 32406909]; TRIP11 [PMID 11972053, 19341753, 32406909]; TRIP12 [PMID 11972053, 19341753, 32406909]; TRMT112 [PMID 11972053, 19341753, 32406909]; TRPS1 [PMID 11972053, 19341753, 32406909]; TRRAP [PMID 11972053, 19341753, 32406909]; TRUB1 [PMID 11972053, 15336539, 16968895, 19100828, 19341753, 23563754 and 3 more]; TSC22D3 [PMID 15336539, 16968895, 17081986, 19100828, 23563754, 25953102]; TSG101 [PMID 11972053, 19341753, 32406909]; TSPAN31 [PMID 15336539, 16968895, 19100828, 23563754, 25953102, 26598702]; TSPO [PMID 11972053, 19341753, 32406909].
AQP9 changes the state of TSR2 [PMID 11972053, 19341753, 32406909]; TTC1 [PMID 11972053, 15336539, 16968895, 19100828, 19341753, 23563754 and 3 more]; TTC23 [PMID 11972053, 19341753, 32406909]; TTC28 [PMID 11972053, 19341753, 32406909]; TTC33 [PMID 11972053, 19341753, 32406909]; TTLL5 [PMID 11972053, 19341753, 32406909]; TUBA1B [PMID 11972053, 19341753, 32406909]; TUBA1C [PMID 11972053, 19341753, 32406909]; TUBA3C [PMID 11972053, 19341753, 32406909]; TUBA4A [PMID 28798983, 31585128]; TUBB [PMID 11972053, 19341753, 32406909]; TUBB4A [PMID 11972053, 19341753, 32406909]; TUBB4B [PMID 11972053, 19341753, 32406909]; TUBGCP3 [PMID 11972053, 19341753, 32406909]; TUSC2 [PMID 11972053, 19341753, 32406909]; TXLNB [PMID 11972053, 19341753, 32406909]; TXN [PMID 11972053, 19341753, 32406909]; TXNDC9 [PMID 11972053, 19341753, 32406909]; TXNL1 [PMID 11972053, 19341753, 19349280]; TXNL4A [PMID 11972053, 19341753, 32406909]; TXNRD1 [PMID 11972053, 19341753, 32406909]; TYMP [PMID 15336539, 16968895, 19100828, 23563754, 25953102, 26598702]; TYSND1 [PMID 11972053, 19341753, 32406909]; TYW1 [PMID 11972053, 19341753, 32406909]; TYW3 [PMID 15336539, 16968895, 19100828, 23563754, 25953102, 26598702].
AQP9 changes the state of UACA [PMID 11972053, 19341753, 32406909]; UBA2 [PMID 11972053, 19341753, 32406909]; UBA5 [PMID 15336539, 16968895, 19100828, 23563754, 25953102, 26598702]; UBA52 [PMID 11972053, 19341753, 32406909]; UBALD2 [PMID 11972053, 19341753, 32406909]; UBAP2L [PMID 11972053, 19341753, 32406909]; UBB [PMID 11972053, 19341753, 32406909]; UBE2B [PMID 11972053, 19341753, 32406909]; UBE2C [PMID 11972053, 19341753, 32406909]; UBE2D2 [PMID 11972053, 15336539, 16968895, 19100828, 19341753, 23563754 and 3 more]; UBE2E1 [PMID 11972053, 19341753, 32406909]; UBE2E2 [PMID 11972053, 19341753, 32406909]; UBE2E3 [PMID 11972053, 19341753, 32406909]; UBE2H [PMID 11972053, 19341753, 32406909]; UBE2I [PMID 15336539, 16968895, 19100828, 20378816, 23563754, 25953102]; UBE2N [PMID 11972053, 19341753, 32406909]; UBE2S [PMID 11972053, 19341753, 32406909]; UBE2V2 [PMID 11972053, 19341753, 32406909]; UBE2Z [PMID 15336539, 16968895, 19100828, 23563754, 25953102, 26598702]; UBE3A [PMID 11972053, 19341753, 32406909]; UBE3C [PMID 11972053, 19341753, 32406909]; UBE4B [PMID 11972053, 19341753, 32406909]; UBL5 [PMID 11972053, 19341753, 32406909]; UBN2 [PMID 11972053, 19341753, 32406909]; UBR2 [PMID 11972053, 19341753, 32406909].
AQP9 changes the state of UBR4 [PMID 11972053, 19341753, 32406909]; UBR5 [PMID 11972053, 19341753, 32406909]; UBXN1 [PMID 11972053, 19341753, 32406909]; UBXN2A [PMID 11972053, 19341753, 32406909]; UFC1 [PMID 11972053, 19341753, 32406909]; UFL1 [PMID 11972053, 19341753, 32406909]; UGGT1 [PMID 11972053, 19341753, 32406909]; UGP2 [PMID 11972053, 19341753, 32406909]; UHMK1 [PMID 11972053, 19341753, 32406909]; UHRF2 [PMID 11972053, 19341753, 32406909]; ULBP1 [PMID 11972053, 19341753, 32406909]; ULK1 [PMID 11972053, 19341753, 32406909]; UMPS [PMID 11972053, 19341753, 32406909]; UNC119B [PMID 11972053, 19341753, 32406909]; UQCC2 [PMID 11972053, 19341753, 32406909]; UQCC4 [PMID 11972053, 19341753, 32406909]; UQCC6 [PMID 11972053, 19341753, 32406909]; UQCR10 [PMID 11972053, 19341753, 32406909]; UQCRB [PMID 11972053, 19341753, 32406909]; UQCRC1 [PMID 11972053, 19341753, 32406909]; UQCRH [PMID 11972053, 19341753, 32406909]; UQCRQ [PMID 11972053, 19341753, 32406909]; UROD [PMID 11972053, 19341753, 32406909]; USP12 [PMID 11972053, 19341753, 32406909]; USP25 [PMID 11972053, 19341753, 32406909].
AQP9 changes the state of USP32P1 [PMID 11972053, 19341753, 32406909]; USP35 [PMID 11972053, 19341753, 32406909]; USP39 [PMID 11972053, 19341753, 32406909]; USP4 [PMID 11972053, 19341753, 32406909]; USP42 [PMID 11972053, 19341753, 32406909]; USP46 [PMID 11972053, 19341753, 32406909]; USP47 [PMID 11972053, 19341753, 32406909]; USP48 [PMID 11972053, 19341753, 32406909]; USP53 [PMID 11972053, 19341753, 32406909]; USP7 [PMID 11972053, 19341753, 32406909]; USP9X [PMID 11972053, 19341753, 32406909]; UTP11 [PMID 11972053, 19341753, 32406909]; UTP15 [PMID 11972053, 19341753, 32406909]; UVRAG [PMID 11972053, 19341753, 32406909]; UXT [PMID 11972053, 19341753, 32406909]; VAMP4 [PMID 11972053, 19341753, 32406909]; VAPA [PMID 11972053, 19341753, 32406909]; VASH2 [PMID 11972053, 19341753, 32406909]; VAV2 [PMID 11972053, 19341753, 32406909]; VCF2 [PMID 11972053, 15336539, 16968895, 19100828, 19341753, 23563754 and 3 more]; VDAC1 [PMID 15336539, 16968895, 17374990, 19100828, 20937774, 23563754 and 1 more]; VDAC2 [PMID 11972053, 19341753, 32406909]; VDAC3 [PMID 11972053, 19341753, 32406909]; VEGFA [PMID 11972053, 15336539, 16968895, 19100828, 19341753, 23563754 and 3 more]; VIM [PMID 11972053, 19341753, 32406909].
AQP9 changes the state of VPS13A [PMID 11972053, 19341753, 32406909]; VPS13C [PMID 11972053, 19341753, 32406909]; VPS13D [PMID 11972053, 19341753, 32406909]; VPS29 [PMID 11972053, 19341753, 32406909]; VPS37B [PMID 15336539, 16968895, 19100828, 23563754, 25953102, 26598702]; VPS41 [PMID 11972053, 19341753, 32406909]; VPS53 [PMID 11972053, 19341753, 32406909]; VPS54 [PMID 11972053, 19341753, 32406909]; VPS8 [PMID 11972053, 19341753, 32406909]; VTA1 [PMID 11972053, 19341753, 32406909]; WAC [PMID 11972053, 19341753, 32406909]; WAPL [PMID 11972053, 19341753, 32406909]; WASHC3 [PMID 11972053, 19341753, 32406909]; WASHC4 [PMID 11972053, 19341753, 32406909]; WASHC5 [PMID 11972053, 19341753, 32406909]; WDFY1 [PMID 11972053, 19341753, 32406909]; WDFY3 [PMID 11972053, 19341753, 32406909]; WDHD1 [PMID 11972053, 19341753, 32406909]; WDR11 [PMID 11972053, 19341753, 32406909]; WDR44 [PMID 11972053, 19341753, 32406909]; WDR5 [PMID 11972053, 19341753, 32406909]; WDR54 [PMID 11972053, 19341753, 32406909]; WDR62 [PMID 11972053, 19341753, 32406909]; WDR70 [PMID 11972053, 19341753, 32406909]; WDR75 [PMID 11972053, 19341753, 32406909].
AQP9 changes the state of WDR89 [PMID 11972053, 19341753, 32406909]; WIPF1 [PMID 15336539, 16968895, 19100828, 23563754, 25953102, 26598702]; WNK1 [PMID 11972053, 19341753, 32406909]; WRN [PMID 11972053, 19341753, 32406909]; WWC3 [PMID 11972053, 19341753, 32406909]; XBP1 [PMID 11972053, 15336539, 16968895, 19100828, 19341753, 22215663 and 4 more]; XDH [PMID 11972053, 19341753, 32406909]; XPO1 [PMID 15336539, 16968895, 19100828, 23563754, 25953102, 33070465]; XPO4 [PMID 11972053, 19341753, 32406909]; XPOT [PMID 11972053, 19341753, 32406909]; XPR1 [PMID 11972053, 19341753, 32406909]; XRCC6 [PMID 11972053, 19341753, 32406909]; XRN1 [PMID 11972053, 19341753, 32406909]; YAP1 [PMID 11972053, 19341753, 32406909]; YBX1 [PMID 11972053, 19341753, 32406909]; YDJC [PMID 11972053, 19341753, 32406909]; YEATS2 [PMID 11972053, 19341753, 32406909]; YEATS4 [PMID 11972053, 19341753, 32406909]; YJU2 [PMID 11972053, 19341753, 32406909]; YKT6 [PMID 15336539, 16968895, 19100828, 23563754, 25953102, 26598702]; YLPM1 [PMID 11972053, 19341753, 32406909]; YPEL2 [PMID 11972053, 19341753, 32406909]; YPEL5 [PMID 11972053, 15336539, 16968895, 19100828, 19341753, 23563754 and 3 more]; YTHDC1 [PMID 11972053, 19341753, 32406909]; YWHAB [PMID 11972053, 19341753, 32406909].
AQP9 changes the state of YWHAE [PMID 11972053, 19341753, 32406909]; YWHAH [PMID 15336539, 16968895, 19100828, 23563754, 25953102, 30572915]; YWHAQ [PMID 15336539, 16968895, 19100828, 23563754, 25953102, 33070465]; ZBTB38 [PMID 11972053, 19341753, 32406909]; ZBTB49 [PMID 11972053, 19341753, 32406909]; ZC3H11A [PMID 11972053, 19341753, 32406909]; ZC3H12C [PMID 11972053, 19341753, 32406909]; ZC3H7A [PMID 11972053, 19341753, 32406909]; ZCCHC10 [PMID 11972053, 19341753, 32406909]; ZCCHC14 [PMID 11972053, 19341753, 32406909]; ZCCHC17 [PMID 11972053, 19341753, 32406909]; ZCCHC2 [PMID 11972053, 19341753, 32406909]; ZCCHC24 [PMID 11972053, 19341753, 32406909]; ZCCHC7 [PMID 11972053, 19341753, 32406909]; ZCRB1 [PMID 11972053, 19341753, 32406909]; ZDHHC17 [PMID 11972053, 19341753, 32406909]; ZEB1 [PMID 11972053, 19341753, 32406909]; ZEB2 [PMID 11972053, 19341753, 32406909]; ZFAND1 [PMID 11972053, 19341753, 32406909]; ZFAND2A [PMID 11972053, 19341753, 32406909]; ZFAND6 [PMID 11972053, 19341753, 32406909]; ZFAT [PMID 11972053, 19341753, 32406909]; ZFP1 [PMID 11972053, 19341753, 32406909]; ZFP36 [PMID 11972053, 19341753, 32406909]; ZFP82 [PMID 11972053, 19341753, 32406909].
AQP9 changes the state of ZFPL1 [PMID 11972053, 19341753, 32406909]; ZFR [PMID 11972053, 19341753, 32406909]; ZFX [PMID 11972053, 19341753, 32406909]; ZFYVE16 [PMID 11972053, 19341753, 32406909]; ZFYVE26 [PMID 11972053, 19341753, 32406909]; ZFYVE9 [PMID 11972053, 19341753, 32406909]; ZHX3 [PMID 15336539, 16968895, 19100828, 23563754, 25953102, 26598702]; ZKSCAN1 [PMID 11972053, 19341753, 32406909]; ZMIZ1 [PMID 11972053, 19341753, 32406909]; ZMYM1 [PMID 11972053, 19341753, 32406909]; ZMYM2 [PMID 11972053, 19341753, 32406909]; ZMYM4 [PMID 11972053, 19341753, 32406909]; ZMYND8 [PMID 11972053, 19341753, 32406909]; ZNF106 [PMID 11972053, 19341753, 32406909]; ZNF133 [PMID 11972053, 19341753, 32406909]; ZNF136 [PMID 11972053, 19341753, 32406909]; ZNF14 [PMID 11972053, 19341753, 32406909]; ZNF142 [PMID 11972053, 19341753, 32406909]; ZNF160 [PMID 11972053, 19341753, 32406909]; ZNF165 [PMID 11972053, 19341753, 32406909]; ZNF17 [PMID 11972053, 19341753, 32406909]; ZNF185 [PMID 11972053, 19341753, 32406909]; ZNF213 [PMID 15336539, 16968895, 19100828, 23563754, 25953102, 26598702]; ZNF217 [PMID 11972053, 19341753, 32406909]; ZNF277 [PMID 11972053, 19341753, 32406909].
AQP9 changes the state of ZNF284 [PMID 11972053, 19341753, 32406909]; ZNF317 [PMID 11972053, 19341753, 32406909]; ZNF318 [PMID 11972053, 19341753, 32406909]; ZNF331 [PMID 11972053, 19341753, 32406909]; ZNF37A [PMID 11972053, 19341753, 32406909]; ZNF37BP [PMID 11972053, 19341753, 32406909]; ZNF385D [PMID 11972053, 19341753, 32406909]; ZNF407 [PMID 11972053, 19341753, 32406909]; ZNF415 [PMID 11972053, 19341753, 32406909]; ZNF426 [PMID 11972053, 19341753, 32406909]; ZNF428 [PMID 15336539, 16968895, 19100828, 23563754, 25953102, 26598702]; ZNF430 [PMID 11972053, 19341753, 32406909]; ZNF432 [PMID 11972053, 19341753, 32406909]; ZNF443 [PMID 11972053, 19341753, 32406909]; ZNF45 [PMID 11972053, 19341753, 32406909]; ZNF462 [PMID 11972053, 19341753, 32406909]; ZNF468 [PMID 11972053, 19341753, 32406909]; ZNF490 [PMID 11972053, 19341753, 32406909]; ZNF507 [PMID 11972053, 19341753, 32406909]; ZNF525 [PMID 11972053, 19341753, 32406909]; ZNF543 [PMID 11972053, 19341753, 32406909]; ZNF558 [PMID 11972053, 19341753, 32406909]; ZNF567 [PMID 11972053, 19341753, 32406909]; ZNF576 [PMID 15336539, 16968895, 19100828, 23563754, 25953102, 26598702]; ZNF593 [PMID 11972053, 19341753, 32406909].
AQP9 changes the state of ZNF598 [PMID 11972053, 19341753, 32406909]; ZNF605 [PMID 11972053, 19341753, 32406909]; ZNF610 [PMID 11972053, 19341753, 32406909]; ZNF611 [PMID 11972053, 19341753, 32406909]; ZNF614 [PMID 11972053, 19341753, 32406909]; ZNF615 [PMID 11972053, 19341753, 32406909]; ZNF616 [PMID 11972053, 19341753, 32406909]; ZNF638 [PMID 11972053, 19341753, 32406909]; ZNF641 [PMID 15336539, 16968895, 19100828, 23563754, 25953102, 26598702]; ZNF669 [PMID 11972053, 19341753, 32406909]; ZNF684 [PMID 11972053, 19341753, 32406909]; ZNF699 [PMID 11972053, 19341753, 32406909]; ZNF704 [PMID 11972053, 19341753, 32406909]; ZNF711 [PMID 11972053, 19341753, 32406909]; ZNF721 [PMID 11972053, 19341753, 32406909]; ZNF75A [PMID 11972053, 19341753, 32406909]; ZNF799 [PMID 11972053, 19341753, 32406909]; ZNF800 [PMID 11972053, 19341753, 32406909]; ZNF81 [PMID 15336539, 16968895, 19100828, 23563754, 25953102, 26598702]; ZNF845 [PMID 11972053, 19341753, 32406909]; ZNF846 [PMID 11972053, 19341753, 32406909]; ZNFX1 [PMID 11972053, 19341753, 32406909]; ZPR1 [PMID 15336539, 16968895, 19100828, 23563754, 25953102, 26598702]; ZRANB1 [PMID 11972053, 19341753, 32406909]; ZRANB2 [PMID 11972053, 19341753, 32274925].
AQP9 changes the state of ZSCAN2 [PMID 15336539, 16968895, 19100828, 23563754, 25953102, 26598702]; ZSWIM6 [PMID 11972053, 19341753, 32406909]; ZWINT [PMID 11972053, 19341753, 32406909]; ZXDC [PMID 11972053, 19341753, 32406909]; ZYG11B [PMID 11972053, 19341753, 32406909]; ZYX [PMID 11972053, 19341753, 32406909]; ZZEF1 [PMID 11972053, 19341753, 32406909]; ZZZ3 [PMID 11972053, 19341753, 32406909].
AQP9 controls expression of PIN1 [PMID 30093655].
AQP9 has its expression controlled by HNF1A [PMID 25953102]; IFNA1 [PMID 20370541]; IFNA13 [PMID 20370541].
AQP9 is affected by (-)-demecolcine [PMID 23649840]; 17beta-hydroxy-5alpha-androstan-3-one [PMID 20378617]; 2,3,7,8-tetrachlorodibenzodioxine [PMID 19490992, 20106945, 21215274, 21724226, 26159488]; 5-azacytidine [PMID 25953102]; Arsenic [PMID 23866971, 28615018, 32525701]; Arsenic Trioxide [PMID 19100828, 19225113, 21945491]; CGP 52608 [PMID 28238834]; LY294002 [PMID 20378617]; Lactic Acid [PMID 30851411]; N(alpha)-methyl-L-tryptophan [PMID 31054353]; O-methyleugenol [PMID 32234424]; S-(1,2-dichlorovinyl)-L-cysteine [PMID 35811015]; Tungsten carbide [PMID 18078969]; Vincristine [PMID 23649840]; Vitamin D metabolite [PMID 15336539]; aflatoxin B1 [PMID 19770486, 20106945, 27153756]; all-trans-retinoic acid [PMID 16968895, 19225113, 22940758, 30093655, 33167477]; arsenite(3-) [PMID 28798983]; benzo[a]pyrene [PMID 19770486, 20064835, 27901495, 32234424]; carbonyl cyanide p-trifluoromethoxyphenylhydrazone [PMID 28798983]; cholesterol [PMID 26296894]; cobalt atom [PMID 18078969]; cyclosporin A [PMID 20106945, 27989131]; endosulfan [PMID 26159488]; fenofibrate [PMID 25572481].
AQP9 is affected by formaldehyde [PMID 23649840]; lipopolysaccharide [PMID 35811015]; malathion [PMID 37047231]; mercury dichloride [PMID 9514918, 9733774, 10205677, 22114114]; nickel sulfate [PMID 18651567]; nigericin [PMID 28798983]; ozone [PMID 35430440]; paracetamol [PMID 21420995, 29067470]; perfluorononanoic acid [PMID 32588087]; perfluorooctane-1-sulfonic acid [PMID 18692542, 32588087]; perfluorooctanoic acid [PMID 19162173, 32588087]; phloretin [PMID 28798983]; sodium arsenite [PMID 29108910, 29301061]; troglitazone [PMID 25572481]; zidovudine [PMID 20370541].
AQP9 is in a complex with RORA.